alkaline phosphatase isozyme conversion protein
KEGG ortholog K09612
Symbol: iap
EC: 3.4.11.-

[Functional classification]
* KEGG Orthology (KO) > Brite Hierarchies > Protein families: metabolism > Peptidases and inhibitors
* Peptidases and inhibitors > Metallo peptidases > Family M28: aminopeptidase Y family

[Genes in model organisms]
* Escherichia coli K-12 MG1655: iap

[References]
* Ishino Y et al. Nucleotide sequence of the iap gene, responsible for alkaline phosphatase isozyme conversion in Escherichia coli, and identification of the gene product. J Bacteriol 169:5429-33 (1987) PMID:3316184
